Plausible biosynthetic pathway of variochelin A–E (1–5)
New variochelins from soil-isolated Variovorax sp. H002. Jabal Rahmat Haedar, et al. Beilstein J Org Chem. 2024;20(NA). PMC10999976, F3

(a) Plausible biosynthetic pathway of variochelin A–E (1–5). The circles represent domains: A: adenylation domain, C: condensation domain, PCP: peptide carrier protein, E: epimerization domain, TE: thioesterase domain, KS: ketosynthase domain, AT: acyl transferase domain, KR: ketoreductase domain, TauD: taurine dioxygenase domain. Substrate specificity of A and KS domains is presented at the top of each module (FA: fatty acyl, Arg: arginine, MM: methyl malonyl, Asp: aspartic acid, Ser: serine, Pro: proline, Orn: ornithine). (b) Validation of var biosynthetic gene cluster. The plasmid constructed for the generation of the varG null-mutant strain (varG::cmR) using the cmR gene cassette (left), and HPLC-profile comparison of the Variovorax sp. H002 wild type strain and the varG::cmR strain monitored at 210 nm (right)

Possible Homo sapiens genes, matched automatically to the figure's text: ABL2, RERE, CTSE, BMP1, PRCP, PGPEP1, ADRA1D, NEUROD1, TUBB4B, BDKRB2, C3, DLL4, PDLIM5
